Peptidoglycan recycling in Salmonella paratyphi A (strain ATCC 9150 / SARB42)

Class: Cell wall biogenesis

Member: Anhydro-N-acetylmuramic acid kinase, gene anmK (SPA1407), UniProt Q5PIK4, EC 2.7.1.170
  1,6-anhydro-N-acetyl-beta-muramate + ATP + H2O = N-acetyl-D-muramate 6-phosphate + ADP + H(+) [RHEA:24952]
  Function: Catalyzes the specific phosphorylation of 1,6-anhydro-N-acetylmuramic acid (anhMurNAc) with the simultaneous cleavage of the 1,6-anhydro ring, generating MurNAc-6-P. Is required for the utilization of anhMurNAc either imported from the medium or derived from its own cell wall murein, and thus plays a role in cell wall recycling.
  Evidence for the pathway: by sequence model
Member: N-acetylmuramic acid 6-phosphate etherase, gene murQ (SPA0294), UniProt Q5PII8, EC 4.2.1.126
  N-acetyl-D-muramate 6-phosphate + H2O = N-acetyl-D-glucosamine 6-phosphate + (R)-lactate [RHEA:26410]
  Function: Specifically catalyzes the cleavage of the D-lactyl ether substituent of MurNAc 6-phosphate, producing GlcNAc 6-phosphate and D-lactate. Together with AnmK, is also required for the utilization of anhydro-N-acetylmuramic acid (anhMurNAc) either imported from the medium or derived from its own cell wall murein, and thus plays a role in cell wall recycling.
  Evidence for the pathway: by sequence model
Member: N-acetyl-D-glucosamine kinase, gene nagK (SPA1630), UniProt Q5PGR8, EC 2.7.1.59
  N-acetyl-D-glucosamine + ATP = N-acetyl-D-glucosamine 6-phosphate + ADP + H(+) [RHEA:17417]
  Function: Catalyzes the phosphorylation of N-acetyl-D-glucosamine (GlcNAc) derived from cell-wall degradation, yielding GlcNAc-6-P.
  Evidence for the pathway: by sequence model
Member: Beta-hexosaminidase, gene nagZ (SPA1642), UniProt Q5PGT0, EC 3.2.1.52
  Hydrolysis of terminal non-reducing N-acetyl-D-hexosamine residues in N-acetyl-beta-D-hexosaminides.
  Location: Cytoplasm
  Function: Plays a role in peptidoglycan recycling by cleaving the terminal beta-1,4-linked N-acetylglucosamine (GlcNAc) from peptide-linked peptidoglycan fragments, giving rise to free GlcNAc, anhydro-N-acetylmuramic acid and anhydro-N-acetylmuramic acid-linked peptides.
  Evidence for the pathway: by sequence model
